LRRC78P (Homo sapiens): relations recorded in Comparative Toxicogenomics Database

LRRC78P is affected by aflatoxin B1 [PMID 30157460].